SWI3 regulon (part 1 of 2)
Saccharomyces cerevisiae S288c, YEASTRACT+

Systematic name: YJL176C
Product: Swi3p
Targets: 5026 genes: 0 with DNA binding evidence, 5026 with expression evidence, 0 with both
Sign: positive means that the factor raises the gene's expression

Microarray analysis - WT vs TF Deletion (indirect evidence; Reimand 2010, PMID 20385592). Strain BY4741; S288C; R1158. Condition: Standard YPD conditions Dataset ewxtracted from The Longhorn Array Database (LAD). Transcription factor gene deletion. Genes negatively regulated (712):
PAU8, SEO1, TIM12, SIF2, VID24, YBR116C, YBR137W, ATG42, MBA1, DER1, OM14, THI2, RIB5, YBR277C, YBR284W, MAL33, HMLALPHA1, MRC1, FYV5, PRD1, PEX34, SPB1, KTA1, SPS22, POF1,
MGR1, PDI1, YCL041C, YCL042W, GLK1, ATG22, GFD2, GRX1, LSB5, MXR2, KCC4, DCC1, BUD3, ILV6, CWH36, LDB16, CDC10, MRPL32, YCP4, CIT2, RVS161, ADY2, ADP1, PGK1, YCR013C,
PET18, YCR025C, RHB1, RIM1, RPS14A, RRP43, PHO87, MATALPHA2, YCR041W, YCR043C, PER1, RRT12, IMG1, BUD23, YCR049C, ARE1, YCR050C, ACL1, PWP2, YIH1, TAH1, TVS1, YCR064C, BUD31, CPR4,
IMG2, SSK22, SOL2, ERS1, FUB1, PTC6, AHC2, TRX3, YCR090C, HMRA2, YCR102C, PAU3, AAD3, OST4, INH1, ARF2, STF1, BUG1, PMT5, BRE1, COX9, PEX19, TSR1, STP4, NPC2,
YDL023C, GPD1, GPM2, ATP16, MCD1, SES1, PST2, CPP3, NRG1, HEM13, VMS1, MAK21, OCA6, AFR1, VTC5, YDR094W, ALT2, MRX14, YDR133C, RGP1, YDR154C, YDR157W, SDH4, YAP6, SWM1,
PMP3, SUR2, ATP5, TIM11, HXT7, HXT6, TRP4, KEI1, ATP17, LSM6, SYF1, YDR431W, TSA2, VPS3, SAM2, GRX2, API2, SNA2, HSP31, PAU10, RMD6, HPA3, PRB1, IES6, YEF1,
UTR4, MCM3, GLC3, ERG28, HMF1, GPP2, SER3, MET6, IES5, MAG1, FTR1, LSM5, RAD3, BMH1, SNO3, SNZ3, AQY3, YFL051C, YPT1, AGX1, PAU5, HSP12, HXT10, WWM1, YFR006W,
CMK1, IGD1, MET10, QCR6, YFR035C, CDC26, KEG1, BNA6, KGD4, HXK1, YGL218W, MIG2, COX13, YGL188C, COX4, STR3, ATG1, RCK1, MET13, ARO5, RIM8, MPO1, SCM4, YGR051C, MUP1,
ERG25, YGR064W, SLX9, PIL1, TPC1, CLD1, YGR139W, CBF2, THI4, YGR153W, RTS3, ERG1, RNR4, TIM13, YGR182C, QCR9, CRH1, TDH3, YCH1, YGR219W, MRPL9, PHB2, MPC3, LSC2, SDA1,
SOL4, MGA1, IMA1, PAU12, PAU13, DFP4, QCR10, ARG4, YHR022C, NEL1, FSH1, COX6, YHR054C, CPR2, HXT4, AHT1, YHR095W, TRA1, BIG1, YHR112C, CTR2, OYE2, YHR214W-A, PAU14, IMA3,
COA1, GUT2, RRD1, OM45, TAO3, RPI1, COX5B, YIL102C, XBP1, SGA1, AVT7, AIM19, RNR3, EFM4, RGI2, GPP1, SNL1, GAT4, YIR016W, MET28, FLO11, LYS1, YPS6, PAU1, IMA4,
HXT9, ATG36, QCR8, CIS3, YJL152W, MDV1, RNR2, CAL4, TMA22, REC107, GEA1, CYC1, MIR1, BNA2, YJR079W, RSM7, YJR115W, TDA4, ATP2, RSF2, MET5, MGM101, DAN1, THI11, YJR157W,
HXT16, SOR1, SDS22, RSM22, MCR1, SDH1, SDH3, HAP4, APE1, CWP2, CWP1, MBR1, CYT2, MDH1, HOT13, YNK1, YKL066W, MSN4, MDM35, YKL053W, YKL036C, ATP7, MET14, PRY2, GAP1,
YKR040C, UTH1, BET3, SIS2, YKR075C, ECM4, PTR2, UBP11, FLO10, GEX2, MMP1, COF1, ATG10, SDH2, UBI4, COX17, SSL1, LOT6, SMF3, YLR036C, COX12, STU2, FCF2, ERG3, FYV7,
SMC4, XDJ1, SUL2, YLR101C, AHP1, YLR111W, YLR112W, SRN2, YLR125W, PEP3, GID11, RNH203, ASP3-1, ASP3-2, ASP3-3, ASP3-4, UPS2, TFS1, VTA1, UPS1, COQ9, CRR1, MSC3, CCC1, YLR225C,
BNA5, EST1, YLR235C, THI7, IRC20, VPS63, YPT6, BOP2, DCS1, PIG1, SMD2, YLR279W, RSO55, PUT7, YLR294C, ATP14, YLR296W, YHC1, ECM38, EXG1, ACO1, UBC12, IMH1, YLR311C, VPS65,
TMA10, DIC1, YLR349W, ATG33, YLR366W, RPS22B, COX8, DIF1, SEC39, YLR456W, YLR460C, YML131W, MSC1, YML122C, NDI1, ATR1, YML096W, RPM2, YML090W, YML084W, YML083C, ATP18, COG8, SMA2, TEM1,
MFT1, HUG1, SML1, RSE1, LFT1, SRC1, RCF1, MRPL39, YPT7, YMR007W, PLB1, HXT2, ERG5, MSS1, TAP42, FAR8, RCH1, CSM3, AAC1, ARG7, SOV1, AVO2, SDD2, VPS20, SEG1,
YMR090W, SNZ1, MTG1, ATP25, YMR103C, PGM2, YMR122C, GID8, GAT2, DDR48, YMR173W-A, CTL1, SSO2, ADD37, SPG5, MRPL24, ICY1, YMR196W, YMR206W, CEF1, ESC1, MRPL44, ORA1, TAF7, FUS2,
DFG5, HOR7, ROY1, ATR2, HSH155, YMR294W-A, GSR1, YMR304C-A, YMR306C-A, SNZ2, THI12, ATP11, MET2, YNL276C, GOR1, NAR1, JJJ1, YNL208W, DUG3, KAR1, RHO5, BNI5, IBD2, CUZ1, RPC31,
NAM9, MRP35, LEU4, POL1, NST1, END3, SAL1, PMS1, OCA2, POR1, COX5A, SLM2, BDP1, NCE103, CIT1, SWM2, LRO1, YNR025C, MRPS12, RSM19, BIO5, PUL3, YNR066C, YNR068C, HXT17,
PAU6, PAU20, ZPS1, FRE7, GRE2, YOL150C, SPT20, MCH4, RRI2, AVO1, SDH5, NUF2, DDR2, YOL050C, RRT8, LDS2, PEX15, GAS5, MIM1, TLG2, ESC8, TSR3, TIR4, TIR2, PET127,
YOR019W, HSP10, DDL1, YOR024W, BUB3, STI1, EXO1, YOR041C, TOM6, ETT1, SGT1, YOR062C, YNG1, CYT1, SGO1, UFE1, SKI7, DIA2, LPX1, CEX1, PDR5, YOR170W, RPS30B, GSP2, PEX27,
TOA1, YOR200W, MRM1, HIS3, RUD3, ODC2, HER1, WTM2, WTM1, ESA1, YOR248W, OSW1, DSE3, RFM1, FSH3, RDL1, YOR300W, ISW2, FAA1, PYK2, PUT4, TFB6, CIR2, SNX3, ALD4,
GDH1, YOR376W, YOR379C, FIT3, YOR389W, HSP32, YPL278C, YPL277C, ATP15, PLC1, ACM1, YAH1, YPL251W, ATG41, SSO1, USV1, YPL229W, FMP40, YPL216W, IPL1, PGC1, YPL205C, YIG1, GUP2, POS5,
CTI6, CUP9, TRE1, NIP100, OYE3, PEP4, PPT2, PXA1, MKK2, ISU1, ODC1, TFB2, DPC25, ATP4, CWC27, ALD6, GRX5, LEE1, OAZ1, VPS16, MRX11, ERG10, SKS1, YPL025C, RMI1,
MRPS16, LSP1, HAL1, ICL2, YPR012W, CMR3, YPR015C, DSS4, ATP20, CCL1, YPR027C, YOP1, ERV2, YPR039W, JID1, YPR063C, YPR096C, RPC40, YPR130C, TOM5, YPR136C, NCA2, GPH1, GDB1, GDH3,
BDH1, AIM2, BOL3, YAL045C, GCV3, CYC3, SNC1, TFC3, PAU7, YAT1, YAR068W, PRX1, SKT5, EDE1, COR1, ECM13, PET9, ECM15, GRX7, EDS1, PDX3, SCO1, ATP3, RFS1, NRG2,
ALG14, SLM4, AAC3, ARG3, PRY1, ICS3, MAD2, ECM19, LYS21, YPR158W-A, YCL022C, YLL047W

Microarray analysis - WT vs TF Deletion (indirect evidence; Reimand 2010, PMID 20385592). Strain BY4741; S288C; R1158. Condition: Standard YPD conditions Dataset ewxtracted from The Longhorn Array Database (LAD). Transcription factor gene deletion. Genes positively regulated (1115):
PHO3, PHO5, PBY1, FES1, YMC2, CYC8, TKL2, GRS1, PTC4, OPY1, SHE3, CCZ1, YBR138C, MAK5, SUP45, APD1, RIB7, AMN1, SEC66, YBR174C, MED8, AME1, NGR1, SDS24, HPC2,
ATG12, ROT2, ARC40, AAG1, ERT1, GPX2, ISW1, RRT2, ENP1, ARO4, SRB6, SHM1, YPT10, REI1, SLM6, UBX7, CHK1, PAF1, SSH1, YBR287W, APM3, BSD2, PHO89, CHA1, HIS4,
YCR018C-A, GIT1, YDL241W, BRE4, SSB1, SHS1, HEM3, TRM8, NUS1, RPL35A, YDL186W, VMA1, AIR2, PAR32, RPC53, COP1, CCT4, CDC48, TRM3, NSE4, YDL096C, PMT1, YDL094C, RAM1, ASM4,
YDL086W, SUB2, RPL13A, MDH3, BDF2, SLC1, LHP1, YDL050C, SIT4, SIR2, NAT1, YDL038C, BSC1, PUS9, ARP2, MRX9, RPN4, TSC13, NOP1, YDL012C, APC11, MAF1, YDR015C, YDR029W, MRH1,
YDR034C-A, ENA2, PST1, EMC10, YOS9, IPT1, STN1, RRP1, RLI1, MSH6, GRX3, ARX1, TMS1, TRS85, FOB1, VBA4, TRM1, DPB4, KIN1, INO2, MRX16, MTQ2, PEX7, SAN1, YDR149C,
CTH1, GIR2, ENT5, SSY1, ACL4, CDC37, ARG82, HMO1, NGG1, SAS4, CDC1, ATC1, RVB1, MSS116, MSC2, EBS1, TCP1, YDR222W, RTN1, LYS4, SEC26, AMD2, MNN10, AKR1, HEL2,
CIA1, MSW1, YDR269C, CCC2, RRP45, PHM6, RTT103, SRP101, SSD1, DPL1, BFR2, PRO1, RSC3, PMT7, HIM1, YFT2, SWA2, ASP1, MRPL35, YSP2, PEX3, UBX5, GPI8, IRC3, RQC1,
MRX8, YDR338C, FCF1, YDR340W, PAL1, SBE2, TRR1, YDR360W, BCP1, ESC2, ESF1, MOR1, DXO1, VPS74, ARH1, ARO10, ATO3, EFT2, RVS167, RPT3, ADE8, RRP17, HKR1, RPN9, TIF35,
NPL3, YDR433W, GPI17, PPZ2, NHX1, HEH2, MFA1, RMT2, SDC1, PRP3, SNF1, PHO8, SLD5, PLM2, PSP1, GNP1, YDR544C, YRF1-1, SIT1, RPL12A, GLY1, YEL045C, GTA1, GDA1, RAD23,
SPF1, BUD16, EDC3, GIM4, WBP1, MNN1, PAC2, RPN3, SRB4, GCD11, ARB1, SAH1, ACA1, TPA1, HIS1, FCY2, PCL6, FCY22, VHR2, RNR1, VTC1, ALD5, MRX1, AIM10, PRS2,
UBC6, RPS8B, KAP123, SHO1, GLO3, DSE1, RSP5, NSA2, LCP5, SAK1, COM2, RPS26B, GLC7, YER138W-A, UBP5, SPT15, UBP3, MYG1, COG3, PAB1, BRR2, ISC10, YRF1-2, YFL066C, SWP82,
EMP47, RGD2, SEC53, TUB2, RPL22B, MIL1, STE2, FRS2, BLM10, VTC2, DEG1, NIC96, SAD1, GCN20, UBP6, IOC3, CDC14, SMC2, RPL2A, ERJ5, RMD8, PRE4, RPN12, YFR056C, IRC7,
ADH4, ZRT1, FZF1, RAI1, GUS1, YGL239C, CSE1, ADE57, TAN1, EMC4, VRG4, YGL217C, SPT16, YGL204C, IME4, CDC55, ROK1, SUA5, AIM14, NUT1, INO80, ROG1, MRF1, FLC3, SEC27,
PCL10, CEG1, PRP43, COQ8, TAF6, NSA1, CUE3, ARC1, LSG1, USE1, SRM1, VPS45, PAN2, LIF1, MAD1, LCL3, SCY1, MIY3, DBP3, HNM1, RPB9, PUS2, SDS23, ERV14, PRM8,
MST27, TYW3, TIF4632, OCH1, AGA2, RPL24A, SCW11, CWH41, PIB2, STT3, ATE1, PUF4, SCL1, PMA1, EFM5, SWC4, TFG2, ECT1, SEC9, SNU71, THG1, YGR026W, TIM21, KSS1, BUD9,
RME1, YGR054W, YGR067C, ART5, MRPL25, UTP22, PRP31, VAS1, NOP7, SRB5, VOA1, YGR111W, SHY1, YGR114C, YGR117C, NUP57, COG2, MEP1, YGR122W, YGR122C-A, PPT1, ASN2, VSB1, UTP8, PRE9,
LSB1, VPS62, BTN2, SKN1, ENP2, ECL1, RPL24B, CYS4, PTI1, CHO2, MTR3, YGR160W, TIF4631, GTR2, CLC1, PEX35, MSM1, RBG2, YGR176W, ATF2, PBP1, TYS1, HGH1, HIP1, PDX1,
SKI6, SNG1, YPP1, PMT6, ELP2, ADE3, SER2, YGR210C, ZPR1, GPI1, CRM1, TOS2, YHB1, MIC26, PFK1, YAP1802, ENO1, YGR259C, TNA1, APL6, MES1, YGR265W, FOL2, TAF1, RNH70,
ZUO1, COS8, MUP3, SBP1, RPL8A, APM2, MCO14, YHL017W, OTU2, YHL012W, PRS3, YHL008C, YHL005C, MRP4, LAG1, HSE1, OSH7, TCD1, GPA1, RPL27A, VPS29, ARD1, DED81, YHR020W, THR1,
RPN1, SLT2, ERC1, RRF1, INM1, CUP1-1, CUP1-2, VMA22, RPP1, SSZ1, HTD2, DYS1, RRP4, TRM5, NOP10, OSH3, QNS1, PTC7, YHR078W, IRE1, LRP1, GAR1, HXT1, PAL2, SFB3,
SBE22, CDC12, GGA2, APE4, BZZ1, DMA1, TOM71, ORC6, SET1, YHS7, FUR1, ARP1, YHR131C, IGO2, YCK1, SPL2, ARO9, DSE2, DCD1, YHR145C, CRP1, IMP3, PEX28, SPO12, SOL3,
CDC23, DBP8, NMD3, ENO2, STB5, RGD3, GND1, PFS1, KOG1, ERG9, LNP1, UTP9, RIX1, PPX1, MNL1, PHO12, YHR217C, AIM20, UBP7, SSL2, CCT2, AXL2, TMA108, ASG1, MET18,
RRT14, SIM1, QDR2, HPM1, SEC24, YIL108W, MOB1, LYS12, KTR7, SDS3, THS1, SEC28, RPN2, PCI8, YIL067C, YRB2, YIL060W, YIL059C, PCL7, SYG1, AGE2, TED1, NOT3, CST6, CKA1,
BCY1, ULP2, SSM4, TIM44, RPB3, BAR1, FAA3, EPS1, YIL001W, AIM21, DJP1, PRI1, DSN1, STS1, SQT1, YVH1, YIR044C, OPT1, ACO2, MBB1, YJL193W, SOP4, ATG27, SWI3, CPS1,
SET2, ERG20, TPK1, VPS35, DAS1, RPA34, SFH5, YUR1, TIF2, GCD14, MTC1, PHO86, CCT7, GSH1, SAP185, CCT3, VTC4, RPC17, NOP9, YJL009W, CCT8, CTK2, OST1, AVT1, SUI2,
YJR015W, ILV3, RBH2, URB2, TAH11, KCH1, CCT5, RFC2, HAM1, LIA1, YJR071W, NPA3, CDC11, STE18, YJR087W, EMC2, VPS25, ECM27, ABM1, RPS5, YJR124C, ENT3, VPS70, EFM3, NMD5,
TTI2, HOM6, HIR3, IPA1, PMT4, RPS4A, HMS2, BAT2, YJR154W, YKL223W, YKL222C, URA1, YRA2, DOA1, SAC1, UBA1, STE6, ADD66, PTK1, PEX1, DPH2, HYM1, SPE1, LOT5, FAS1,
PRS1, TPO5, SNU114, PIR1, PIR3, APE2, YKL153W, GPM1, LTV1, TGL1, APL2, MYO3, PMU1, PGM1, RRN3, OAC1, BUD2, TEF4, VMA5, DHR2, PSG1, YKL076C, MUD2, LHS1, OSI1,
NUP100, MNR2, SFK1, ANR2, DCW1, PHD1, PTM1, TTI1, TFA1, TCD2, URA6, MAK11, RAM2, SWD2, PRP40, CCE1, CAP1, BYE1, AUR1, RSC4, YPT52, YKR018C, NTR2, DBP7, RPC37,
GCN3, SPC34, YKR045C, YSR3, TRM2, TIF1, KTR2, LAS1, OAF3, PAM17, YKR073C, MTD1, RPF2, ESL2, YLL066C, FRE6, RPL8B, SSA2, DPS1, SOF1, PSR1, DRS1, NOC3, PPR1, PML1,
MEU1, POM34, RPL15A, AFB1, NFG1, PDC1, FRS1, YLR076C, GAA1, HOG1, ACF2, STM1, YLR152C, ACS2, CBF5, NCW2, NOP56, ENT2, SEC13, FRE1, MAP1, YEF3, YLR257W, RED1, YLR278C,
CDA2, CDC25, NMA1, YLR334C, VRP1, GAS2, KAP95, TAL1, ILV5, RSC2, ADE13, ELO3, AFG2, YLR402W, DUS4, PUN1, URA4, MAG2, CRN1, CNA1, CAR2, VMA6, RPL6B, FPR4, LEU3,
SST2, PHO84, NAB6, VAN1, TAF8, BUL2, ZDS2, MDM1, NUP188, HMG1, FPR3, ERV41, IMD4, YML053C, PRP39, USA1, APT1, PSP2, HOF1, MSN2, MCM1, YMR046W-A, SEC14, NAM7, NPL6,
UTP15, YMR099C, MYO5, ADE17, RPL15B, DPI35, RRB1, RPL13B, RIM13, YMR158C-A, CLN1, TOM40, RNH1, RPL20A, ADE4, NIP1, UPA2, DIA1, PEX6, EGT2, PFA3, VNX1, MRX6, CAF40, BNI1,
FOL1, GIS2, CRS1, YNL235C, ADE12, PPN2, SPS18, WHI3, SRP1, YNL170W, RIA1, YNL146W, KRE33, YNL108C, AVT4, PHO23, RPS7B, MKS1, FKH2, SUN4, YDJ1, VAC7, PYP1, ASI3, SIS1,
URK1, PHO91, SMM1, YNR021W, HUB1, DBP6, AGA1, PET494, LYS9, BRE5, NOG2, HOL1, DSE4, ENB1, RIB4, ALR1, MDH2, TRM13, TRM11, HRP1, SMF1, ZEO1, YOL106W, NDJ1, IZH4,
SDD3, WRS1, YPQ1, BRX1, THP1, PRS5, NOP12, MSE1, LAG2, DIS3, TAT2, TOS7, YOL014W, YOL013W-A, PLB3, CSI2, SIN3, IZH2, STD1, YOR053W, NOB1, CKA2, RPL3, OST3, RKI1,
DED1, NPT1, STE13, RCN2, ABP140, SSP2, APC5, CLP1, NAT5, RPT4, GCD1, VPH1, YOR283W, RRG7, YOR309C, NOP58, SFG1, PMT3, ALA1, RPA190, TYE7, MNE1, PRT1, YOR385W, ERR1,
ERR2, SAM4, DIP5, YPL245W, YPL238C, RVB2, FAS2, NEW1, YPL197C, MEX67, SVS1, UME1, TBF1, NAN1, KAP120, BEM3, YPL114W, SSE1, SYH1, NOG1, EGD1, PMA2, VTC3, SWI1, YPR002C-A,
TIF6, HTS1, VMA13, TIF5, ATG11, SPE3, TKL1, GEM1, FUN19, SAW1, MAK16, PMT2, EFB1, NUP60, ADE1, KTD1, MST28, PHO11, YBL111C, YBL109W, YBL107W-A, RTG3, YBL081W, YBL077W, ILS1,
RPS8A, AST1, PRS4, SHP1, PTC3, SAS3, PIN4, SEC17, YBL036C, HEK2, YBL028C, LSM2, NCL1, FUS3, SCT1, RER2, GPI18, RCR1, YBR012C, YPK3, HMT1, CSG2, QDR3, YRO2, PRP6,
MRX18, MUM2, ORC2, TIP1, BAP2, TAT1, PFF1, ECM33, SEC18, TEC1, MIS1, RPL19A, IST2, RFC5, GWT1, TRL1, TAX4, PRY3, APQ13, PSF2, UTP18, NUP82, PEP8, CHM7, GYP6,
MHP1, NSP1, SNX4, KAR2, HCA4, YAR009C, YCL019W, YDR034C-C, YDR098C-A, YDR170W-A, YDR210C-C, YDR210W-A, YDR316W-A, YDR365W-B, YDR365W-A, LYS20, YER138C, YER137C-A, YER159C-A, YGR038C-A, YGR038C-B, YAR010C, YGR027W-A, YGR161C-C, YJR027W,
YJR028W, YJR026W, YLR035C-A, YLR157C-A, YLR227W-A, YLR256W-A, YLR410W-A, YML040W, YMR045C, YNL284C-A, YNL054W-A, YOL103W-B, YOL103W-A, YOR142W-B, YOR192C-A, YOR343W-B, YOR343W-A, YPL257W-A, YPL257W-B, YBL005W-A, YBR012W-A, YBL101W-A, YBL101W-B, YBR012W-B, YCL020W,
YDR261W-A, YDR261W-B, YFL002W-B, YGR161W-A, YGR161W-B, YHR214C-B, YHR214C-C, YJR029W, YML045W-A, YMR046C, YMR050C, YMR051C, YOR192C-B, YPR158W-B, YIL082W

Microarray analysis - WT vs TF Deletion (indirect evidence; Sanz 2012, PMID 22621902). Strain BY4741. Condition: Grown overnight in YPD liquid media at 220 rpm and 24°C to an OD600 ~ 0.8–1. The culture was refreshed to OD600 = 0.2 in YPD, grown for an additional 2 h in the presence of 30 µg/ml of Congo Red. Transcription factor gene deletion. Genes positively regulated (2750):
PAU8, SEO1, YAL064W, FLO9, NHP6B, YBR090C, TIM12, PHO3, PHO5, PBY1, YBR096W, VPS15, FES1, EXO84, YMC2, IML3, AIM3, YSA1, LYS2, TKL2, TEF2, GRS1, PTC4, VMA2, CCZ1,
CKS1, MEC1, IRA1, BMT2, MAK5, ADH5, MRPS9, RTC2, CNS1, AMN1, IFA38, TOS1, POP7, NPL4, SEC66, SWD3, YPC1, MBA1, PCH2, GDT1, NTC20, RPS9B, AIM4, PGI1, TAF5,
KTR4, BEM1, LDH1, FTH1, SDS24, HPC2, YBP1, ATG12, PYC2, YBR220C, PDB1, PCS60, TDP1, MCX1, SLX1, ROT2, OM14, DAD3, VHC1, PRP5, AAG1, VVS1, YBR242W, GPX2, ISW1,
ARO4, MRPS5, DUT1, SRB6, MTC4, TAE1, SHM1, YPT10, TSC10, REI1, MRPL37, BIT2, HSM3, UBX7, CHK1, RIF1, PPS1, PAF1, SAF1, MRPL27, SSH1, HAB1, SNF5, BSD2, VBA2,
SUL1, MAL33, YCL068C, MRC1, KRR1, PRD1, SPB1, LRE1, APA1, POF1, PDI1, YCL042W, GLK1, ATG22, SRO9, GFD2, GRX1, LSB5, MXR2, HIS4, BIK1, RNQ1, FRM2, AGP1, NFS1,
DCC1, GBP2, SGF29, ILV6, LDB16, YCL002C, RER1, YCL001W-A, CDC10, MRPL32, YCP4, DFP3, ADY2, ADP1, PGK1, CTO1, RBP95, CWH43, PET18, MAK31, NPP1, RHB1, FEN2, RIM1, SYP1,
BPH1, ELO2, PHO87, TAF2, PER1, IMG1, RSC6, TAH1, TVS1, BUD31, SED4, CPR4, SSK22, PAT1, PTC6, YCR087C-A, ABP1, YCR090C, MSH3, CDC39, CDC50, OCA4, HMRA2, HMRA1, YCR102C,
PAU3, THI13, AAD4, YDL241W, GUD1, AIM6, PHO13, GYP7, MFG1, OST4, BRE4, PTP1, HO, SHS1, WHI4, FMP45, CDC13, DTD1, GDH2, NOP6, SHR3, CWC2, NHP2, GLE1, ACK1,
TRM8, YDL199C, GGC1, ASF2, SNF3, NUS1, RBS1, PPH22, PCL9, DLD2, YDL177C, DLD1, PAR32, UGA3, CDC36, CDC9, ENT1, DHH1, STE7, DMO2, CLB3, SAS10, CRD1, RPO21, RGT2,
CDC53, RPP1B, VCX1, YDL124W, UBP1, YFH1, HEM25, CYK3, NUP84, ATG20, TRM3, KIN28, MSS2, NSE4, QRI1, DUN1, RPN6, PMT1, SRP14, NUR1, ASM4, YDL086W, YDL085C-A, NDE2, RPS16B,
VAM6, RXT3, YET3, BDF2, PEX19, UBC9, TSR1, USO1, MBP1, PSA1, MCH1, PBP4, SLC1, LHP1, KNH1, NPC2, MTF2, SIR2, NAT1, PRM7, BSC1, PUS9, SLM3, ARP2, MRX9,
GPM2, RPN4, ERP3, TSC13, YDL012C, RPT2, ATP16, MCD1, RMD1, YRB1, RAD57, SOK1, GAL3, PSF1, RAD61, KCS1, MLG1, GCV1, DAS2, FAL1, SES1, RPS11A, VPS54, REG1, MIX14,
LYS14, KRS1, ENA5, RSM10, NRG1, RPC11, BAP3, DET1, DBF4, CDC34, PST1, EMC10, YOS9, UBC5, YDR061W, RPS13, RRG1, OCA6, DOS2, FMP16, PAA1, IPT1, TPS2, PPH3, PET100,
TFB5, PDC2, RRP8, VTC5, RLI1, BMH2, TMN2, YDR109C, FOB1, ALT2, PDS1, APC4, TRM1, KIN1, INO2, FIN1, YDR131C, YCF1, MTQ2, SWI5, KGD2, HOM2, SSY1, TRM82, TAF10,
STB3, SUP35, ARG82, HMO1, RSM24, NGG1, SDH4, NVJ3, SCC2, SAS4, PLP1, ATC1, SND1, SLY1, RVB1, NUP42, MSS116, CBS2, VPS64, COQ4, MSS4, TCP1, UPC2, AHA1, MFB1,
GTB1, CRF1, HTB1, ADK1, PCF11, COX20, RTN1, MRPL7, SNU56, AMD2, PRP28, PEX5, YDR248C, PAM1, MET32, CTA1, YAP6, HEL2, DON1, TLD1, PMP3, PHM6, DPP1, MGP12, INM2,
HRQ1, SRP101, SSD1, CFT1, CPR5, PMT7, SRB7, GIC2, SSF2, PIB1, IPK1, OMS1, HIM1, SWA2, UTP4, GPI8, IRC3, SWR1, MRPS28, HXT7, ATP22, SBE2, YPQ2, GGA1, BCP1,
TFC6, ESC2, SEM1, MOR1, KEI1, YPR1, DXO1, VPS74, FRQ1, PHO92, BCS1, ATP17, LSM6, SDH6, ARO10, YRA1, RPP2B, EFT2, MUS81, CIN10, UBA2, IAT4, RPT3, SXM1, URH1,
DIT1, RPB7, MRP20, PDR15, ADE8, SIZ1, STE14, DFM1, RRP17, ERD1, YDR415C, HKR1, SIP1, DYN2, RPN9, BNA7, TIF35, NPL3, PPZ2, GPI19, THI74, LRS4, SSN2, ECM11, UTP6,
YHP1, PFA5, TFB3, MFA1, MRPL28, SDC1, UGO1, RPL27B, YDR476C, SNM1, DIG2, CWC21, KRE2, VPS52, VPS60, PAC11, SLD5, ITR1, SEC20, LCD1, RPL37B, PLM2, PSP1, GNP1, SMT3,
SDH7, GRX2, YDR514C, SLF1, EMI2, EUG1, FPR2, URC2, SPS2, HLR1, QCR7, APA2, KRE28, STL1, IRC4, YEL073C, DLD3, HPA3, NPR2, CIN8, SDD1, HAT2, MAK10, AFG1, VMA8,
RML2, PAU2, GLY1, IES6, GTA1, GDA1, YEF1, UTR2, CYC7, UTR5, SPF1, BUD16, VMA3, SNU13, URA3, PXP1, EAF5, GTT3, NPP2, VAC8, UBC8, GCN4, MIT1, VAB2, GIM4,
WBP1, NOP16, FMP52, YND1, PAC2, TMA20, PRE1, PRP22, BUD25, AFG3, SPC25, ISC1, SBH2, GPA2, PRO3, YAT2, GCD11, CHO1, SMB1, CHZ1, YPT31, FIR1, YER034W, ARB1, PHM8,
HVG1, YEN1, ISD11, TPA1, HOM3, PIC2, HMF1, PET117, FCY21, FCY22, ICL1, RRT13, RGI1, RNR1, TDA2, ALD5, YOS1, PTP3, YER076C, AIM9, SER3, LDM1, ILV1, DOT6, MET6,
PUP3, UBP9, PRS2, NUP157, GLE2, FLO8, SWI4, LSM4, TMN3, SPR6, AVT6, NSA2, VFA1, SAK1, COM2, GLC7, YER137C, RTR1, EMP65, UBP5, FTR1, LSM5, SCC4, SPT15, PEA2,
PET122, OXA1, MYG1, SPT2, CHD1, PAB1, BCK2, CCA1, RAD3, GRX4, TMT1, ECM32, BMH1, ISC10, TOG1, YER187W, YFL068W, COS4, SNZ3, AAD6, DAK2, SWP82, EMP47, RGD2, FMP32,
OTU1, YPT1, RIM15, AGX1, CAK1, CAF16, BST1, EPL1, FRS2, LPD1, SMX2, YFL012W, HXT10, AUA1, SMC1, MSH4, LOC1, YPI1, RPN11, SAD1, FAR7, GCN20, MIC19, GSY1, IGD1,
YFR018C, FAB1, ROG3, LSB3, ECO1, CDC14, PTR3, MET10, RRT5, PHO4, YFR035C, RSC8, OSW7, IRC6, MRX20, CNN1, RET2, HXK1, COS12, YGL262W, YPS5, MNT2, ADH4, FZF1, RTG2,
TAD1, ANK1, CSE1, HAP2, TAN1, EMC4, YGL230C, SHE10, VID30, OST5, MTC3, VRG4, COG1, NIF3, VAM7, YPT32, SPT16, POX1, KEX1, ARO8, EMP24, YIP4, DSD1, GCN1, HOS2,
IME4, COX13, TPN1, STR3, ATG1, MPT5, YGL176C, SAE2, SUA5, HUR1, YRB30, RAD54, SUT1, YGL159W, RCK1, CDC43, PEX14, NUT1, RPL9A, RRT6, MRF1, HUL5, FLC3, PCL10, ITC1,
CEG1, CWC23, SOH1, NAB2, GPG1, PRP43, ARO5, YGL108C, RMD9, MLC1, SEH1, LSG1, VPS45, NBP35, LIF1, MF(ALPHA)2, MMS2, MAD1, GUP1, SCY1, YGL081W, MPC1, HNM1, RPL7A, MPS2,
RPB9, ALG2, MRH4, PYC1, RAD6, SDS23, ERV14, PRM8, MST27, RPT6, RIM8, RNA15, HEM2, PNC1, VIR1, MIG1, HOP2, AGA2, RPL24A, CWH41, STT3, ALK1, KAP122, PDR1, SCL1,
PMC1, CDH1, ERG26, EFM5, CUL3, PEX31, PRP18, STF2, NMA2, MCY1, EAT1, DPC29, RPS25A, ERV1, POP6, IMO32, YGR035C, ACB1, RME1, TFC4, SCM4, FMP48, MCO32, YGR054W, LST7,
PEF1, ERG25, SPT4, YGR067C, ART5, ROM1, SMD1, PRP38, PEX8, YGR079W, SLX9, GCD2, MRP13, PIL1, CTT1, RRP46, ESP1, TEL2, MDR1, GTF1, VMA21, CLB6, YGR111W, SHY1, SPT6,
NUP57, COG2, YGR122W, PPT1, ASN2, YGR126W, YGR127W, UTP8, YGR130C, FHN1, PHB1, CAF130, LSB1, BTN2, ECL1, RPL24B, GPC1, YGR153W, GTO1, PTI1, MTR3, NSR1, TIF4631, GTR2, TRS65,
MSM1, ERG1, ATF2, PBP1, OKP1, QCR9, TYS1, TFG1, HGH1, BUB1, CRH1, HIP1, XKS1, SKI6, FYV8, SNG1, YGR201C, PCT1, ADE3, TDA10, SER2, TRX2, RTA1, GPI1, CRM1,
PET54, HSV2, AZR1, DIE2, SMI1, BNS1, PHO81, YHB1, SPG1, YGR237C, PEX21, YAP1802, MPC3, LSC2, CPD1, MGA1, RIE1, NOP19, PUP2, MES1, YGR266W, FOL2, SLH1, EFG1, YGR272C,
TAF1, RNH70, CWC22, YOR1, ERV29, ZUO1, MAL11, COS6, ARN2, YHL042W, ARN1, EFM1, CBP2, MUP3, OCA5, YHL026C, AIM17, OPI1, MCO14, DUR3, YLF2, OTU2, YHL012W, PRS3, ETP1,
YAP3, MRP4, LAG1, TCD1, NEM1, GPA1, STP2, ARD1, RPS27B, MAS2, VMA16, NEL1, BRL1, PUT2, MSC7, NCP1, DDE1, YHK8, FYV4, VMA22, GIC1, SSZ1, HTD2, DYS1, TRM5,
PCL5, ERG7, PTC7, YHR078W, IRE1, KSP1, STE12, NAM8, RTC3, RPF1, HXT1, HXT5, PAL2, SFB3, TRA1, BIG1, SBE22, GRE3, YPT35, GGA2, CTM1, YHR112C, DMA1, TOM71, ORC6,
FUR1, ARP1, YHR131C, NSG1, WSS1, ARO9, YHR138C, RPL42B, CHS7, RPC10, DCD1, IMP3, SPO12, SPO16, LIN1, KEL1, TDA11, PEX18, MPC2, PRP8, CDC23, THP2, DBP8, NMD3, ATG7,
SPC97, FMO1, ROF1, STB5, SVP26, GND1, PFS1, IKI1, GPI16, CTF8, NVJ1, UTP9, AIM18, RPN10, PPX1, SMN1, MNL1, SET5, CRG1, VTH1, IMA3, YIL165C, SUC2, SMU2, BNR1,
AIM20, GUT2, VPR1, ESL1, MLP2, SLN1, CCT2, TMA108, OM45, FLX1, CSM2, FKH1, ASG1, TAO3, MET18, RRT14, STH1, SIM1, POG1, QDR2, RHO3, NUP159, POR2, HPM1, PFK26,
MOB1, SHQ1, DPH1, YIL102C, XBP1, SGA1, BMT5, PRK1, LYS12, YIL089W, AVT7, AIM19, KTR7, CAB2, AIR1, SER33, SPO22, PCI8, MAM33, RPS24B, YIL067C, FIS1, ARC15, RGI2, VHR1,
GPP1, PCL7, DFG10, NEO1, SYG1, MET30, PIG2, AGE2, PKP1, GVP36, TED1, NOT3, PRM2, CKA1, CAP2, BCY1, EMA17, EMC5, IRR1, ATG45, HIS6, RPL2B, VID28, BAR1, TIR3,
DOT5, EST3, EPS1, MPH1, AIM21, DJP1, IST3, EGH1, MSL1, DSN1, SQT1, VLD1, RPR2, YAP5, MRS1, DAL81, INA22, MND2, YVH1, DAL1, DAL4, DAL2, LYS1, IRC24, HYR1,
GTT1, YIR042C, HXT9, REE1, YJL213W, NUC1, NCE101, RCY1, PRP21, UBP12, CDC6, SWE1, MNN5, GON7, MNN11, ATP12, PFD1, ATG27, RPL17B, KRE9, RFA3, CPS1, TOH1, ASG7, SET2,
QCR8, HAL5, TPK1, YJL163C, JJJ2, PIR5, HSP150, CIS3, SSY5, DAS1, RPA34, SMT1, SFH5, ROQ1, RPB4, TIF2, URA2, SPT10, NIT2, GCD14, CCT7, GZF3, SET4, PAM16, MEF2,
GSH1, SAP185, MRPL49, BCK1, YJL027C, RNR2, RRN7, BBC1, MPS3, VTC4, NOP9, COX16, OST1, PRE3, AVT1, MPP10, APL1, SUI2, MHO1, CAL4, GPI14, ESS1, TES1, GEA1, CPR7,
RAV1, PET191, HUL4, MLO127, NUP85, POL32, VPS55, CYC1, ISY1, KCH1, HIT1, YJR056C, APS2, MNN14, CCT5, ARP3, RFC2, LIA1, OPI3, MOG1, HOC1, MIR1, BNA2, YJR079W, AIM24,
EAF6, YJR084W, BUD4, FIP1, IME1, RPL43B, SFC1, JJJ3, YJR098C, YUH1, AIM25, RSM26, VPS25, ECM27, ABM1, YMR1, NNF1, RSM7, YJR114W, YJR115W, TDA4, ILM1, DMO1, YJR124C, ENT3,
RSF2, MNS1, XPT1, SGM1, MCM22, TIM8, TTI2, IML1, YJR142W, MGM101, BAT2, YJR149W, PGU1, YJR154W, MCH2, SRY1, JEN1, URA1, DOA1, TRP3, STE6, EMC3, LOS1, EAP1, PTK1,
PEX1, YKT6, DPH2, HYM1, PXA2, FAT3, MTR2, RPL17A, COY1, TPO5, EBP2, NNK1, MRPL38, KKQ8, MCD4, YKL162C, KDX1, ELF1, APE2, RPS27A, RSM22, SRP102, GPM1, MCR1, DBR1,
SDH1, RPT1, CTK1, MRPL31, APL2, OCT1, SHE2, MYO3, PMU1, PGM1, RRN3, APN1, RAD27, KTI12, HAP4, YKL107W, YKL106C-A, GFA1, APE1, HSL1, UTP11, MTC2, CWP1, YJU3, MBR1,
BUD2, YKL091C, CUE2, SRX1, HOT13, RRP14, SMY1, DHR2, MUD2, LHS1, YKL070W, YKL069W, YNK1, YET1, MNR2, BLI1, TOA2, DEF1, SFK1, CSE4, PRI2, SPC42, NFU1, PTM1, RGT1,
AIM26, TTI1, MAE1, TFA1, TCD2, GPX1, URA6, SKA1, CDC16, RAM2, MFI2, SWD2, HCS1, ATP7, URB1, ARC19, PRP40, CCE1, CAP1, MRP17, DID4, VPS1, OSH6, MRPL13, MEH1,
RSC4, FOX2, MIC60, HEL1, VPS51, RQT4, DBP7, SAP190, SPO14, DID2, KAE1, UIP5, YKR045C, PLN1, TRK2, MRS4, DYN1, TRM2, RPS21A, UTP30, TFA2, LAS1, PAM17, MET1, SIS2,
VPS501, DAD2, HBS1, MRPL20, PRP16, PXL1, SRL3, PTR2, MLP1, ESL2, SKG1, AYT1, JLP1, YLL056C, AQY2, COF1, YBT1, RNP1, RPL8B, ATG10, SDH2, UBI4, ENT4, IRC19, YLL032C,
FRA1, ISA1, HSP104, HIF1, DPS1, EMC6, PUF3, COX17, LMO1, MMM1, SPO75, DNM1, CMS1, SSL1, RLP24, TEN1, LOT6, YLR012C, BRE2, PML1, MEU1, POM34, PSR2, SDO1, IZH3,
UBR2, SED5, AAT2, RPL15A, RAD5, SMF3, RIC1, NFG1, FRE8, RPS0B, MLO50, EMA19, IES3, SPT8, PER33, SPC3, PET309, FYV7, LAM6, BUD20, RPL10, FMP25, BOS1, RAX2, SMC4,
CSF1, ALT1, XDJ1, SUL2, IOC2, KIN2, CHA4, CDC45, LCL2, REA1, CCW12, HOG1, AVL9, CFT2, MSL5, CLF1, SRN2, YPS1, YPS3, YLR126C, APC2, DCN1, DIP2, ZRT2, ACE2,
PDC5, NHA1, RRN5, RMP1, ASP3-1, SHH4, SEC10, TAG1, IDP2, RFX1, YLR179C, SAM1, SKG3, MDL1, HCR1, UPS1, NMT1, NOP56, COQ9, HRD3, SEC13, PNP1, CLB4, ATG38, TUB4,
CRR1, CDC123, CPR6, COA4, MSC3, CCC1, RSA3, UTP13, IFH1, YLR225C, BUR2, ECM22, EST1, MAP1, CDD1, RCK2, SYM1, CQD2, YLR257W, GSY2, CMG1, YCS4, MCM5, DBP9, YSH1,
YLR278C, RSO55, ECI1, NNT1, RPS30A, MEC3, GUF1, COQ11, GCD7, SEC72, GSP1, ATP14, HRI1, ACO1, STT4, UBC12, CDA2, CDC25, ATG39, TAD3, MMS22, RPL38, YLR326W, NMA1, REC102,
CHS5, NUP2, SGD1, VRP1, RPP0, FKS1, YLR345W, CIS1, LUG1, ILV5, RSC2, ADE13, VPS38, STE11, NMD4, GRX8, RPS22B, MDM30, SSQ1, ARC18, VID22, STP3, PSY3, SEC61, CSR1,
CTF3, NAM2, SMC6, IKI3, SWC7, REH1, ART10, ATP10, CST9, COX8, VPS33, SKI2, SFP1, DUS4, GAG1, UTP21, CTR3, PUN1, VPS36, YLR419W, URA4, DCK1, SPP382, CAR2, LSM3,
SEC39, ECM7, RPL6B, FPR4, SST2, RIF2, FMP27, PDP3, YLR456W, YML131W, COX14, MSC1, RSC9, PGA3, TUB3, PHO84, GTR1, VAN1, TAF8, DAT1, CTK3, BUL2, ZDS2, PML39, SEC65,
MDM1, NUP188, CUE4, ARG81, TAF13, VPS9, GIM5, UTP14, PRE8, UFO1, TUB1, YML083C, YML082W, ATP18, BET5, WAR1, TCB3, COG8, DAK1, RPS1B, SML1, SPC2, YML053C, GAL80, RSE1,
GSF2, RRN11, CAT2, VPS71, YML6, APT1, OST6, YML018C, TRM9, ERV25, MRPL39, ERG6, MIN4, YPT7, AIM34, MVP1, TAF4, PLB1, ADI1, YMR013W-A, ERG5, SOK2, SPO20, PEX9, FMS1,
MAC1, UBC7, MRPL3, ARP9, RCH1, MSN2, SUB1, MCM1, ERB1, STV1, BUB2, FET3, SEN15, SAM37, RNA14, NAT4, MOT3, ABF2, SDD2, RCO1, VPS20, CTF18, YMR085W, PDL32, VBA1,
UTP15, CTF13, YMR099C, MUB1, YPK2, MYO5, HFD1, FOL3, YMR114C, ASC1, SPC24, ADE17, RPL15B, NCW1, EPO1, STO1, DLT1, ECM16, POM152, DPI35, RRB1, REC114, ERG29, GID8, RIM11,
LDO16, SWP1, IMP1, YIM1, RIM13, YMR155W, AIM36, ATG16, CVM1, DNF3, INP2, MSS11, PAH1, MME1, MLH1, HOT1, DDR48, MMT1, SPT21, CTL1, YMR181C, RGM1, RTP1, YMR187C, SGS1,
SPG5, GYL1, MRPL24, YMR196W, CIK1, CLN1, ROT1, RAD14, TOM40, YMR206W, GAS3, GUA1, TRS130, ESC1, ERG8, FSH2, ORA1, TAF7, RRP5, TRI1, RNA1, BCH1, RNT1, CUS1, ZRC1,
ADG3, COA6, FAA4, MLO1, COX7, PET111, TRM732, TIF11, YMR262W, YMR265C, PRP24, URA10, ZDS1, RCE1, BUL1, FCP1, PRM15, CAT8, GPI12, AEP2, RIT1, NGL2, DSS1, HSH155, HAS1,
TDA1, JNM1, GSR1, LCB1, PRC1, LIP1, ATM1, YME2, UBP15, SCW10, GAS1, UPA2, PRE5, YMR315W, DIA1, YMR317W, ADH6, YMR321C, SNO4, ERR3, AAD14, RPD3, EGT2, KRE1, VNX1,
PFS2, PHA2, DAL82, EMW1, RFA2, SKP2, ZIM17, MRPS18, RPL18B, TRF5, MON2, MRX6, RIM21, SEC21, HCH1, ERG24, PRM1, BOR1, TOF1, BNI1, ALP1, BSC4, IST1, YIF1, LTO1,
ATX1, DSL1, RTC4, NRD1, MPA43, CWC25, SLA2, ZWF1, LAP3, SIN4, YNL234W, BNI4, CSL4, ELA1, JJJ1, SQS1, SSU72, POP1, ADE12, MGS1, MRX7, MER1, YNL208W, RTT106, WHI3,
YNL193W, CHS1, SWT21, UBP10, MRPL19, NPR1, MRPL22, TDA7, PSD1, BNI5, IBD2, RIA1, ASI2, PGA1, CUZ1, YCK2, GIM3, INN1, PGA2, ALF1, LSM7, MFA2, MEP2, AAH1, SRV2,
FPR1, YNL134C, TOM22, CPT1, NRK1, TEP1, SPC98, NAF1, NMA111, TOM70, DCP2, YNL115C, DBP2, NOP15, YNL108C, INP52, LEU4, MET4, POL1, MIC27, PHO23, YNL095C, APP1, NST1, RHO2,
TOP2, END3, PMS1, SWS2, MSK1, RNH201, TOM7, RPL16B, SUN4, YDJ1, NOP2, ARP5, YNL058C, POR1, SNI445, SLM2, YNL046W, BOP3, BDP1, YNL033W, SAM50, EFM6, FAP1, SPO1, ASI3,
LST8, MRP7, PET8, CIT1, ATO2, RPC34, ATG3, NRM1, URK1, PHO91, SMM1, ACC1, RCF2, ARE2, YNR021W, MRPL50, MPP6, CPR8, ALG12, SSK2, PPG1, ABZ1, ARC35, RSM19, DBP6,
ZRG17, MRX15, COQ2, MSO1, LYS9, BRE5, POP2, HOL1, MNT4, FRE4, YNR061C, PUL3, YNR064C, DSE4, BSC5, PDR18, HXT17, AIF1, COS10, YOL159C-A, ENB1, HXT11, HPF1, ZPS1, FRE7,
GRE2, PEX11, PSF3, NOP8, ARG8, CDC33, RTC1, BSC6, MED7, YOL131W, ALR1, YGK3, TRM13, TRM11, RPS19A, RPL18A, MCH4, RRI2, MSN1, PAP2, PTH4, ZEO1, YOL107W, WSC3, ITR2,
IZH4, WRS1, HMI1, RFC4, YPQ1, DUF1, MHF1, ADH1, PHM7, ATG34, AVO1, BRX1, YOL075C, DSC2, NBA1, HST1, RTG1, MET22, CRT10, GPD2, ARG1, YOL057W, PSH1, DDR2, SPE2,
GSH2, RRT8, NTG2, NOP12, PRE6, SMC5, MSE1, SIL1, GAS5, YAP7, MIM1, YOL024W, IFM1, TAT2, TLG2, YOL014W, PLB3, MDM12, CSI2, TOP1, PHO80, RRP6, ALG6, YSP3, UTP23,
DNL4, TSR3, TIR4, AUS1, YOR012W, ERP4, PET127, YOR019W, HSP10, SFM1, HST3, BUB3, STI1, CIN5, DFG16, CRS5, HMS1, EXO1, CYC2, GLO4, WHI2, DBP5, STD1, RSB1, VHS3,
SGT1, SLD7, YOR062C, YNG1, MSA1, VPS5, VAM10, GYP1, SGO1, DIA2, TGL5, OST3, YVC1, ECM3, ARF3, CRC1, RGS2, TFC7, CEX1, AZF1, CIM1, TRS33, RTC5, PFY1, CAT5,
RGA1, ADE2, AFI1, ORT1, VPS17, BAG7, SIA1, ARP8, LSC1, THI80, ELG1, PNO1, MRPL23, PDR5, SME1, MTR10, SEY1, SWT1, DCS2, MED4, SYC1, DCI1, LAS17, FYV12, SER1,
MSB1, ULS1, PEX27, LIP5, HIS3, PTP2, NPT1, MGM1, SAS5, AIM41, RFC1, STE13, MCT1, ODC2, MCP1, WTM2, MGE1, RPL33B, HES1, MET7, PUS7, ESA1, ENV9, APC5, CLP1,
TUM1, TMA16, OSW1, CDC31, RBL2, VPH1, FSF1, YTM1, RIM20, CAF20, RFM1, PLP2, YOR283W, HUA2, RRP36, MPD1, YOR289W, YOR292C, RPS10A, RRS1, UAF30, YOR296W, MBF1, BUD7, CPA1,
MCH5, SNU66, NOP58, RPL20B, SFG1, FAA1, LDB19, PRO2, FRT1, ALA1, KRE5, YOR338W, UBC11, RPA43, YOR342C, TYE7, CIN1, MEK1, TFB6, SOG2, MSC6, CIR2, VTS1, PRT1, PIP2,
